esr2a (ZFIN:ZDB-GENE-030116-2)
Organism: Danio rerio
Type: Gene Ontology causal activity model

Annotated activities:
- esr2a acts causally upstream of or within response to estrogen [direct assay: PMID 25106122]
- esr2a has nuclear estrogen receptor activity [direct assay: PMID 25106122]
- esr2a has nuclear receptor activity [direct assay: PMID 12021076]
- esr2a has steroid hormone binding [direct assay: PMID 12021076]